Heme O biosynthesis in Salmonella arizonae (strain ATCC BAA-731 / CDC346-86 / RSK2980)

Class: Porphyrin-containing compound metabolism

Sub-pathway: heme O from protoheme
Step 1 of 1: Protoheme IX farnesyltransferase, gene cyoE (SARI_02495), UniProt A9MM32, EC 2.5.1.141
  heme b + (2E,6E)-farnesyl diphosphate + H2O = Fe(II)-heme o + diphosphate [RHEA:28070]
  Location: Cell inner membrane; Multi-pass membrane protein
  Evidence for the pathway: by sequence model
